Regulon: Lysine regulon
Species: Staphylococcus carnosus subsp. carnosus TM300
Database: RegPrecise 3
Biological process: Lysine biosynthesis
Effector: Lysine
Regulator family: RF00168
Regulog: Lysine - Staphylococcaceae
Regulator type: RNA regulatory element
Size: 9 genes in 2 operons
Method: comparative genomics reconstruction; positions are relative to the first gene's start codon

Regulated operons:
- lysP. Element: AAAAAGTGTTAGAGG... at -269 (score 105.9). Genes: lysP (Sca_1287): Lysine-specific permease.
- lysC-asd-dapA-dapB-dapD-dapL-dapX-lysA. Element: TATTTTGATGAGGCG... at -261 (score 98.1). Genes: lysC (Sca_1037): Aspartokinase (EC 2.7.2.4); asd (Sca_1038): Aspartate-semialdehyde dehydrogenase (EC 1.2.1.11); dapA (Sca_1039): Dihydrodipicolinate synthase (EC 4.2.1.52); dapB (Sca_1040): Dihydrodipicolinate reductase (EC 1.3.1.26); dapD (Sca_1041): 2,3,4,5-tetrahydropyridine-2,6-dicarboxylate N-acetyltransferase (EC 2.3.1.89); dapL (Sca_1042): N-acetyl-L,L-diaminopimelate deacetylase (EC 3.5.1.47); dapX (Sca_1043): Diaminopimelate epimerase alternative form predicted for S.aureus (EC 5.1.1.7); lysA (Sca_1044): Diaminopimelate decarboxylase (EC 4.1.1.20).
